Reaction: H(+) (MNXM1) [side 1] + L-methionine (R)-S-oxide (MNXM2245) [side 1] + ADP (MNXM40333) [side 1] + phosphate (MNXM9) [side 1] = L-methionine (R)-S-oxide (MNXM2245) [side 2] + ATP (MNXM3) [side 1] + H2O (WATER) [side 1]
Mass and charge balanced. Transport between compartments.

The same reaction in each source database:
- BiGG: ADP C10H12N5O10P2 [cytosol] + H+ [cytosol] + L-methionine-R-sulfoxide [cytosol] + Phosphate [cytosol] = ATP C10H12N5O13P3 [cytosol] + H2O H2O [cytosol] + L-methionine-R-sulfoxide [extracellular]
- BiGG: ADP C10H12N5O10P2 [cytosol] + H+ [cytosol] + L-methionine-R-sulfoxide [cytosol] + Phosphate [cytosol] = ATP C10H12N5O13P3 [cytosol] + H2O H2O [cytosol] + L-methionine-R-sulfoxide [periplasm]
- MetaCyc: L-methionine-(R)-S-oxide [outside] + H2O [inside] + ATP [inside] => L-methionine-(R)-S-oxide [inside] + phosphate [inside] + H+ [inside] + ADP [inside]
- ModelSEED: H2O [inside] + ATP [inside] + L-methionine-R-sulfoxide [outside] = ADP [inside] + Phosphate [inside] + H+ [inside] + L-methionine-R-sulfoxide [inside]
- ModelSEED: H2O [inside] + ATP [inside] + L-Methionine (R)-S-oxide [outside] = ADP [inside] + Phosphate [inside] + H+ [inside] + L-Methionine (R)-S-oxide [inside]

Names: L-Methionine R-oxide transport via ABC system; L-methionine R-oxide transport via ABC system (periplasm); L-methionine R-oxide transport via ABC system; METSOX2abcpp

Source identifiers: BiGG METSOX2abc, BiGG METSOX2abcpp, MetaCyc RXN0-7185, ModelSEED rxn08916, ModelSEED rxn48146
MetaNetX MNXR138592
